MNXR170935: reaction in the MetaNetX namespace

Reaction: a 5'-end phospho-ribonucleoside-ribonucleotide-RNA (MNXM1090998) + 2 diphosphate (MNXM11) + AMP (MNXM728294) = a 5'-end ribonucleotide-RNA (MNXM1091000) + ATP (MNXM3) + a ribonucleoside 5'-triphosphate (MNXM729013) + H2O (WATER)
Not balanced or not checked.
Compounds:
- a 5'-end phospho-ribonucleoside-ribonucleotide-RNA (MNXM1090998; rheaG:14919)
- diphosphate (MNXM11; chebi:33019), HO7P2, charge -3, SMILES [H]OP(=O)([O-])OP(=O)([O-])[O-]
- AMP (MNXM728294; chebi:456215), C10H12N5O7P, charge -2, SMILES NC1=NC=NC2=C1N=CN2[C@@H]1O[C@H](COP(=O)([O-])[O-])[C@@H](O)[C@H]1O
- a 5'-end ribonucleotide-RNA (MNXM1091000; rheaG:14921)
- ATP (MNXM3; chebi:30616), C10H12N5O13P3, charge -4, SMILES NC1=NC=NC2=C1N=CN2[C@@H]1O[C@H](COP(=O)([O-])OP(=O)([O-])OP(=O)([O-])[O-])[C@@H](O)[C@H]1O
- a ribonucleoside 5'-triphosphate (MNXM729013; chebi:61557), C5H8O13P3*, charge -4, SMILES [*][C@@H]1O[C@H](COP(=O)([O-])OP(=O)([O-])OP(=O)([O-])[O-])[C@@H](O)[C@H]1O
- H2O (WATER; mnx:WATER), H2O, charge 0, SMILES [H]O[H]

The same reaction in each source database:
- Rhea 57528: a 5'-end ribonucleotide-RNA + a ribonucleoside 5'-triphosphate + ATP + H2O = a 5'-end phospho-ribonucleoside-ribonucleotide-RNA + AMP + 2 diphosphate + H(+)
